A drug

Targets:
luteinizing hormone/choriogonadotropin receptor agonist;
follicle stimulating hormone receptor agonist

Pathways of the targets:
Calcium signaling pathway (hsa04020)
Neuroactive ligand-receptor interaction (hsa04080)

Interactions:
Drug interaction

Name of this drug: Serum gonadotrophin for injection (JP16)
KEGG drug D06477

Classification:
Anatomical Therapeutic Chemical (ATC) classification > G GENITO URINARY SYSTEM AND SEX HORMONES > G03 SEX HORMONES AND MODULATORS OF THE GENITAL SYSTEM > G03G GONADOTROPINS AND OTHER OVULATION STIMULANTS > G03GA Gonadotropins > G03GA03 Serum gonadotrophin
Target-based classification of drugs > G Protein-coupled receptors > Rhodopsin family > Lutropin-choriogonadotropic hormone > luteinizing hormone/choriogonadotropin receptor > Serum gonadotrophin
Target-based classification of drugs > G Protein-coupled receptors > Rhodopsin family > Follicle stimulating hormone > follicle stimulating hormone receptor > Serum gonadotrophin
Drugs listed in the Japanese Pharmacopoeia > Chemicals

Comment:
ATC code:
Drug group:

Cross-references:
PubChem:
» Japanese version   » Back
